# hopAB2

Organism: Pseudomonas syringae pv. tomato (strain ATCC BAA-871 / DC3000)
Source: UbiBrowser, known E3 ligase substrates

E3 family: Other

Substrates (1):
- fen: PMID 22199232
